Reactions of EC class 3.5.3 outside named pathways (BKMS-react)

- D-arginase (EC 3.5.3.10): D-arginine + H2O = D-ornithine + urea
   note: natural substrates
   ids: KEGG R02458; MetaCyc D-ARGINASE-RXN; BRENDA BR19261
- amidinoaspartase (EC 3.5.3.14): N-amidino-L-aspartate + H2O = L-aspartate + urea
   note: natural substrates
   ids: KEGG R00777; MetaCyc AMIDINOASPARTASE-RXN; BRENDA BR22724
- guanidinoacetase (EC 3.5.3.2): guanidinoacetate + H2O = glycine + urea
   note: natural substrates
   ids: KEGG R00775; MetaCyc GUANIDINOACETASE-RXN; BRENDA BR22727
- diguanidinobutanase (EC 3.5.3.20): 1,4-diguanidinobutane + H2O = agmatine + urea
   note: natural substrates
   ids: KEGG R01418; MetaCyc DIGUANIDINOBUTANASE-RXN; BRENDA BR22728
- dimethylargininase (EC 3.5.3.18): Nomega,Nomega'-dimethyl-L-arginine + H2O = dimethylamine + L-citrulline
   note: natural substrates
   ids: KEGG R02513; MetaCyc DIMETHYLARGININASE-RXN; SABIO-RK 2438; BRENDA BR29520
- D-arginase (EC 3.5.3.10); Guanidinopropionase (EC 3.5.3.17); guanidinobutyrase (EC 3.5.3.7): 3-Guanidinopropanoate + H2O = beta-alanine + urea
   note: natural substrates
   ids: KEGG R00913; MetaCyc GUANIDINOPROPIONASE-RXN; SABIO-RK 1233; BRENDA BR3244
- methylenediurea deaminase (EC 3.5.3.21): methylenediurea + 2 H2O = N-(hydroxymethyl)urea + 2 NH3 + CO2
   note: natural substrates
   ids: KEGG R05169; MetaCyc 3.5.3.21-RXN; BRENDA BR3249
- agmatine deiminase (EC 3.5.3.12): carbamoyl phosphate + putrescine = phosphate + N-carbamoylputrescine
   note: natural substrates
   ids: KEGG R01399; MetaCyc PUTRESCINE-CARBAMOYLTRANSFERASE-RXN; SABIO-RK 1591; BRENDA BR43952
- methylenediurea deaminase (EC 3.5.3.21): methylenediurea + H2O = N-(carboxyaminomethyl)urea + NH3
   note: natural substrates
   ids: KEGG R05170; MetaCyc RXN-13199; BRENDA BR50351
- methylenediurea deaminase (EC 3.5.3.21): N-(carboxyaminomethyl)urea = N-(aminomethyl)urea + CO2
   note: natural substrates
   ids: KEGG R05171; MetaCyc RXN-13200; BRENDA BR50352
- methylenediurea deaminase (EC 3.5.3.21): N-(aminomethyl)urea + H2O = N-(hydroxymethyl)urea + NH3
   note: natural substrates
   ids: KEGG R05172; MetaCyc RXN-13201; BRENDA BR50353
- allantoate deiminase (EC 3.5.3.9): allantoate + H2O = ureidoglycine + NH3 + CO2
   note: natural substrates
   ids: SABIO-RK 343; BRENDA BS384150
- agmatine deiminase (EC 3.5.3.12); formimidoylglutamate deiminase (EC 3.5.3.13); formimidoylaspartate deiminase (EC 3.5.3.5); arginine deiminase (EC 3.5.3.6); allantoate deiminase (EC 3.5.3.9): Amidine + H2O <=> Amide + Ammonia
   note: general reaction; natural substrates
   ids: KEGG R06138
-  (EC 3.5.3): N6-methyladenosine 5'-monophosphate + H2O + H+ = IMP + methylamine
   note: natural substrates
   ids: MetaCyc RXN-21583
-  (EC 3.5.3): H2O + [protein]-L-arginine = urea + [protein]-L-ornithine
   note: natural substrates, protein
   ids: MetaCyc RXN-22954
- protein-arginine deiminase (EC 3.5.3.15): histone H4-L-arginine + H2O = histone H4-L-citrulline + NH3
   note: natural substrates
   ids: BRENDA BS394872
- protein-arginine deiminase (EC 3.5.3.15): fibrin L-arginine + H2O = fibrin L-citrulline + NH3
   note: natural substrates
   ids: BRENDA BS380605
- allantoate deiminase (EC 3.5.3.9): allantoate + 2 H2O = (S)-ureidoglycolate + 2 NH3 + CO2
   note: natural substrates
   ids: BRENDA BS394691
- allantoate deiminase (EC 3.5.3.9): allantoate + 2 H2O = ureidoglycolate + 2 NH3 + CO2
   note: natural substrates
   ids: BRENDA BS165249
- allantoate deiminase (EC 3.5.3.9): allantoate + 3 H2O = glyoxylate + 4 NH3 + 2 CO2
   note: natural substrates
   ids: BRENDA BS165250
- protein-arginine deiminase (EC 3.5.3.15): glial fibrillary acidic protein L-arginine + H2O = glial fibrillary acidic protein L-citrulline + NH3
   note: natural substrates
   ids: BRENDA BS380613
- protein-arginine deiminase (EC 3.5.3.15): histone H3-L-Arg + H2O = histone H3-L-citrulline
   note: natural substrates
   ids: BRENDA BS380621
- protein-arginine deiminase (EC 3.5.3.15): histone L-arginine + H2O = histone L-citrulline + NH3
   note: natural substrates
   ids: BRENDA BS380622
- protein-arginine deiminase (EC 3.5.3.15): filaggrin-L-arginine + H2O = filaggrin-L-citrulline + NH3
   note: natural substrates, generic
   ids: BRENDA BS394856
- protein-arginine deiminase (EC 3.5.3.15): vimentin-L-arginine + H2O = vimentin-L-citrulline + NH3
   note: natural substrates, generic
   ids: BRENDA BS395015
- protein-arginine deiminase (EC 3.5.3.15): fibrinogen-L-arginine + H2O = fibrinogen-L-citrulline + NH3
   note: natural substrates, generic
   ids: BRENDA BS394855
- protein-arginine deiminase (EC 3.5.3.15): trichohyalin-L-arginine + H2O = trichohyalin-L-citrulline + NH3
   note: natural substrates, generic
   ids: BRENDA BS395004
- protein-arginine deiminase (EC 3.5.3.15): glial fibrillary acidic protein-L-arginine + H2O = glial fibrillary acidic protein-L-citrulline + NH3
   note: natural substrates
   ids: BRENDA BS394863
- protein-arginine deiminase (EC 3.5.3.15): histone H2A-L-arginine + H2O = histone H2A-L-citrulline + NH3
   note: natural substrates
   ids: BRENDA BS394869
- protein-arginine deiminase (EC 3.5.3.15): histone H3-L-arginine + H2O = histone H3-L-citrulline + NH3
   note: natural substrates
   ids: BRENDA BS394871
- protein-arginine deiminase (EC 3.5.3.15): keratin-L-arginine + H2O = keratin-L-citrulline + NH3
   note: natural substrates
   ids: BRENDA BS394885